4-Pyridoxolactone (cpd00715) in ModelSEED biochemistry

formula C8H7NO3, charge 0, mass 165.0; SMILES Cc1ncc2c(c1O)C(=O)OC2; InChIKey HHPDVQLBYQFYFA-UHFFFAOYSA-N

Synonyms: 4-Pyridoxic acid lactone; 4-pyridoxic acid lactone; 7-hydroxy-6-methylfuro[3,4-c]pyridin-1(3H)-one

KEGG C00971; MetaCyc CPD-375; ChEBI 16871

Formed in:
- NAD + Pyridoxal <=> NADH + H+ + 4-Pyridoxolactone (rxn01248, EC 1.1.1.107)
Consumed in:
- H2O + 4-Pyridoxolactone => H+ + 4-Pyridoxate (rxn02145, EC 3.1.1.27)